A KEGG ortholog group

This ortholog is neuronal membrane glycoprotein M6-a.
KEGG ortholog K29165
Symbol: GPM6A
